MAP2K1
Rattus norvegicus, iPTMnet

Note: the organism is that of the substrates

Substrates (phosphorylation sites) (1):
- Mapk3 (mitogen activated protein kinase 3): T203 (UniProt); Y205 (UniProt); PMID 16641100
